Chorismate biosynthesis in Streptomyces lividans

Class: Metabolic intermediate biosynthesis

Sub-pathway: chorismate from D-erythrose 4-phosphate and phosphoenolpyruvate
Step 1 of 7: Phospho-2-dehydro-3-deoxyheptonate aldolase, UniProt P55911, EC 2.5.1.54
  D-erythrose 4-phosphate + phosphoenolpyruvate + H2O = 7-phospho-2-dehydro-3-deoxy-D-arabino-heptonate + phosphate [RHEA:14717]
